One subsystem of iCHOv1_DG44, a genome-scale metabolic model of Cricetulus griseus: 1 reaction.
The model file names no subsystems; reactions are grouped by the subsystem or pathway that their identifiers have in BiGG, VMH, KEGG or MetaCyc, so a group may be only a fragment of its pathway.

1. Glutathione Peroxidase
   12-Hydroperoxyeicosa-5,8,10,14-tetraenoate <=> (5Z,9E,14Z)-(8xi,11R,12S)-11,12-epoxy-8-hydroxyicosa-5,9,14-trienoate  (extracellular space)

Subsystem: Arachidonic acid metabolism